UDP-L-rhamnose (cpd01481) in ModelSEED biochemistry

formula C15H22N2O16P2, charge -2, mass 548.0; SMILES C[C@@H]1O[C@H](OP(=O)([O-])OP(=O)([O-])OC[C@H]2O[C@@H](n3ccc(=O)[nH]c3=O)[C@H](O)[C@@H]2O)[C@H](O)[C@H](O)[C@H]1O; InChIKey DRDCJEIZVLVWNC-SLBWPEPYSA-L

Synonyms: UDP-beta-L-Rha; UDP-beta-L-rhamnose; UDP-rhamnose

KEGG C02199; MetaCyc UDP-L-RHAMNOSE; ChEBI 83836

Formed in:
- NADPH + H+ + UDP-4-oxo-6-deoxy-D-glucose <=> NADP + UDP-L-rhamnose (rxn02735, EC 1.1.1.-)
- NADPH + H+ + UDP-4-keto-rhamnose <=> NADP + UDP-L-rhamnose (rxn13972, EC 1.1.1.-)
- NADPH + H+ + UDP-GLUCOSE => H2O + NADP + UDP-L-rhamnose (rxn24102)
- UDP-L-rhamnose [outside] <=> UDP-L-rhamnose [inside] (rxn29912)
- NADPH + UDP-glucose + H+ => H2O + NADP + UDP-L-rhamnose (rxn33085)
Consumed in:
- UDP-L-rhamnose + Flavonol 3-O-D-glucoside <=> UDP + Flavonol 3-O-[beta-L-rhamnosyl-(1->6)-beta-D-glucoside] (rxn02736, EC 2.4.1.159)
- UDP-L-rhamnose + Isotrifoliin <=> UDP + H+ + Rutin (rxn03351, EC 2.4.1.159)
- UDP-L-rhamnose + Pelargonidin 3-glucoside <=> UDP + H+ + Pelargonidin 3-O-rutinoside (rxn04617, EC 2.4.1.-)
- UDP-L-rhamnose + Cyanidin 3-O-glucoside <=> UDP + H+ + Cyanidin 3-O-rutinoside (rxn04633, EC 2.4.1.-)
- UDP-L-rhamnose + Prunin <=> UDP + H+ + Naringin (rxn04635, EC 2.4.1.236)
- UDP-L-rhamnose + Cosmetin <=> UDP + H+ + Rhoifolin (rxn04641, EC 2.4.1.236)
- UDP-L-rhamnose + Luteolin 7-O-glucoside => UDP + 2 H+ + Scolymoside (rxn04644, EC 2.4.1.236)
- UDP-L-rhamnose + Flavanone 7-O-glucoside <=> UDP + H+ + Flavanone 7-O-[beta-L-rhamnosyl-(1->2)-beta-D-glucoside] (rxn05078, EC 2.4.1.236)
- UDP-L-rhamnose + Mirtillin <=> UDP + H+ + Tulipanin (rxn07693, EC 2.4.1.-)
- UDP-L-rhamnose + Hesperetin 7-O-glucoside <=> UDP + H+ + Neohesperidin (rxn07812, EC 2.4.1.236)
- UDP-L-rhamnose + Flavonol 3-O-D-glucoside <=> UDP + H+ + Flavonol 3-O-rutinoside (rxn11579, EC 2.4.1.159)
- UDP-L-rhamnose + Soyasaponin III <=> UDP + H+ + Soyasaponin I (rxn16600, EC 2.4.1.273)
- UDP-L-rhamnose + Kaempferol <=> UDP + H+ + Afzelin (rxn16643, EC 2.4.1.-)
- Quercetin + UDP-L-rhamnose => UDP + 2 H+ + Quercitrin (rxn16644, EC 2.4.1.-)
- UDP-L-rhamnose + Flavonol-3-O-D-Glucosides <=> UDP + Flavonol-3-O-L-Rham-16-D-Glus (rxn17535, EC 2.4.1.159)
- UDP-L-rhamnose + FLAVANONE-7-O-GLUCOSIDES <=> UDP + H+ + Flavonone-rhamnosyl-glucosides (rxn24030, EC 2.4.1.236)
- UDP-L-rhamnose + Prunin <=> UDP + H+ + Narirutin (rxn24413, EC 2.4.1.-)
- UDP-L-rhamnose + hesperitin-7-O-beta-D-glucoside <=> UDP + H+ + Ciratin (rxn24427, EC 2.4.1.236)
- UDP-L-rhamnose + hesperitin-7-O-beta-D-glucoside <=> UDP + H+ + Neohesperidin (rxn24428, EC 2.4.1.-)
- Quercetin + UDP-L-rhamnose => UDP + 2 H+ + quercetin 3-O-rhamnoside (rxn24733, EC 2.4.1.-)
- UDP-L-rhamnose + glucosyl 3-quercetin <=> UDP + H+ + Rutin (rxn24931, EC 2.4.1.159)
- UDP-L-rhamnose + beta-D-Glucopyranoside, (3beta)-solanid-5-en-3-yl <=> UDP + H+ + beta(1)-Chaconine (rxn25207)
- UDP-L-rhamnose + beta(1)-Chaconine <=> UDP + H+ + alpha-Chaconine (rxn25210, EC 2.4.1.-)
- UDP-L-rhamnose + beta-solanine <=> UDP + H+ + alpha-solanine (rxn25211, EC 2.4.1.-)
- UDP-L-rhamnose + Saponarin <=> UDP + H+ + isovitexin-7-O-beta-D-glucopyrano-2''O-rhamnoside (rxn25784)
- Isovitexin + UDP-L-rhamnose => UDP + 3 H+ + isovitexin 2''-O-rhamnoside (rxn25785)
- UDP-L-rhamnose + glucosyl 3-quercetin <=> UDP + quercetin-3-O-glucoside-7-O-rhamnoside (rxn27011, EC 2.4.1.-)
- UDP-L-rhamnose + quercetin 3-O-rhamnoside <=> UDP + quercetin-3-O-rhamnoside-7-O-rhamnoside (rxn27012, EC 2.4.1.-)
- NADP + UDP-L-rhamnose => NADPH + UDP-glucose (rxn30858)
- UDP-L-rhamnose + CPD-520 <=> UDP + quercetin 3-O-rhamnoside (rxn30951)
- UDP-L-rhamnose + Kaempferol 3-O-glucoside <=> UDP + kaempferol-3-O-glucopyranoside-7-O-rhamnopyranoside (rxn31008)
- UDP-L-rhamnose + Kaempferol => UDP + H+ + kaempferol-3-O-rhamnopyranoside (rxn31010)
- UDP-L-rhamnose + kaempferol-3-O-rhamnopyranoside <=> UDP + kaempferol-3-O-rhamnopyranoside-7-O-rhamnopyranoside (rxn31011)
- UDP-L-rhamnose + kaempferol 3-O-beta-gentiobioside <=> UDP + kaempferol-3-O-[glucopyranosyl(1-6)glucopyranoside]-7-O-rhamnopyranoside (rxn45264)
- UDP-L-rhamnose + kaempferol 3-O-beta-D-glucosyl-(1->2)-glucoside => UDP + kaempferol 3-O-rhamnosyl(1->2)glucoside-7-O-rhamnoside (rxn45652)
- Vitexin + UDP-L-rhamnose <=> UDP + H+ + Vitexin 2''-rhamnoside (rxn45837)
- UDP-L-rhamnose + QUOSP <=> UDP + quercetin 3-O-rhamnosyl(1->2)glucoside-7-O-rhamnoside (rxn46062)
- UDP-L-rhamnose + Mirtillin <=> UDP + H+ + delphinidin 3-rhamnoglucoside (rxn46568)
- UDP-L-rhamnose + kaempferide 3-O-glucoside <=> UDP + H+ + kaempferide 3-O-beta-D-glucopyranosyl -(1->2)-O-alpha-L-rhamnoside (rxn46697)
- UDP-L-rhamnose + D-galacturonate-rhamnogalacturonan <=> UDP + L-Rhamnose-rhamnogalacturonan (rxn46769, EC 2.4.1.351)
- UDP-L-rhamnose + Eupatolitin <=> UDP + H+ + 2-(3,4-dihydroxyphenyl)-5-hydroxy-6,7-dimethoxy-4-oxo-4H-chromen-3-yl 6-deoxy-beta-D-gulopyranoside (rxn47327)
- UDP-L-rhamnose + quercetin-3-gentiobioside <=> UDP + quercetin 3-O-[glucopyranosyl(1->6)glucopyranoside]-7-O-rhamnopyranoside (rxn47746)
- UDP-L-rhamnose + Flavonol-3-O-B-D-Glucosides <=> UDP + H+ + Flavonol-3-O-L-Rham-16-D-Glus (rxn49484)
- UDP-L-rhamnose + alpha-D-galacturonosyl-[(1->2)-alpha-L-rhamnosyl-(1->4)-alpha-D-galacturonosyl](n) <=> UDP + H+ + [(1->2)-alpha-L-rhamnosyl-(1->4)-alpha-D-galacturonosyl](n+1) (rxn53957)
- UDP-L-rhamnose + Myricetin => UDP + H+ + Myricitrin (rxn54995)
- Quercitrin + UDP-L-rhamnose <=> UDP + quercetin 3,7-bis-O-alpha-L-rhamnoside (rxn55001)
- UDP-L-rhamnose + glucosyl 3-quercetin <=> UDP + quercetin 3-O-beta-D-glucoside-7-O-alpha-L-rhamnoside (rxn55002)